Cofactor and Prosthetic Group Biosynthesis in Escherichia coli IAI39 (part 2 of 2)
Subsystem of iECIAI39_1322, a genome-scale metabolic model of Escherichia coli IAI39. It holds 228 reactions and 180 genes.

reaction | equation | compartment | EC | gene rule | PMID
DSCLCOCH: Sirohydrochlorin cobaltochelatase | Co2+ + Dihydrosirohydrochlorin → Cobalt-precorrin-2 + 2 H+ | cytosol | 4.99.1.3 | cysG [ECIAI39_3852] | -
UPPDC1: Uroporphyrinogen decarboxylase (uroporphyrinogen III) | 4 H+ + Uroporphyrinogen III → 4 CO2 + Coproporphyrinogen III | cytosol | 4.1.1.37 | hemE [ECIAI39_4387] | -
CPPPGO: Coproporphyrinogen oxidase (O2 required) | Coproporphyrinogen III + 2 H+ + O2 → 2 CO2 + 2 H2O + Protoporphyrinogen IX | cytosol | 1.3.3.3 | hemF [ECIAI39_2581] | -
PPPGO: Protoporphyrinogen oxidase (aerobic) | 1.5 O2 + Protoporphyrinogen IX → 3 H2O + Protoporphyrin | cytosol | 1.3.3.4 | hemG [ECIAI39_3145] | -
PPPGO3: Protoporphyrinogen oxidase (anaerobic) | 3 Fumarate + Protoporphyrinogen IX → Protoporphyrin + 3 Succinate | cytosol | 1.3.3.4 | hemG [ECIAI39_3145] | -
CPPPGO2: Oxygen Independent coproporphyrinogen-III oxidase | 2 S-Adenosyl-L-methionine + Coproporphyrinogen III → 2 CO2 + 2 5'-Deoxyadenosine + 2 L-Methionine + Protoporphyrinogen IX | cytosol | 1.3.98.3, 1.3.99.22 | hemN [ECIAI39_3134] | -
OHPBAT: O-Phospho-4-hydroxy-L-threonine:2-oxoglutarate aminotransferase | L-Glutamate + 2-Oxo-3-hydroxy-4-phosphobutanoate ⇌ 2-Oxoglutarate + O-Phospho-4-hydroxy-L-threonine | cytosol | 2.6.1.52 | serC [ECIAI39_2241] | -
SEPHCHCS: 2-succinyl-5-enolpyruvyl-6-hydroxy-3-cyclohexene-1-carboxylate synthase | 2-Oxoglutarate + H+ + Isochorismate → 2-succinyl-5-enolpyruvyl-6-hydroxy-3-cyclohexene-1-carboxylate + CO2 | cytosol | 2.2.1.9 | menD [ECIAI39_2412] | -
SHCHCS3: 2-succinyl-6-hydroxy-2,4-cyclohexadiene 1-carboxylate synthase | 2-succinyl-5-enolpyruvyl-6-hydroxy-3-cyclohexene-1-carboxylate → 2-Succinyl-6-hydroxy-2,4-cyclohexadiene-1-carboxylate + Pyruvate | cytosol | 4.2.99.20 | yfbB [ECIAI39_2411] | -
SUCBZS: O-succinylbenzoate-CoA synthase | 2-Succinyl-6-hydroxy-2,4-cyclohexadiene-1-carboxylate → H2O + O-Succinylbenzoate | cytosol | 4.2.1.113 | menC [ECIAI39_2409] | -
SUCBZL: O-succinylbenzoate-CoA ligase | ATP + CoA + O-Succinylbenzoate → AMP + Diphosphate + O-Succinylbenzoyl-CoA | cytosol | 6.2.1.26 | menE [ECIAI39_2408] | -
DHNCOAS: 1,4-dihydroxy-2-napthoyl-CoA synthase | H+ + O-Succinylbenzoyl-CoA → 1,4-dihydroxy-2-napthoyl-CoA + H2O | cytosol | - | menB [ECIAI39_2410] | -
DHNCOAT: 1,4-dihydroxy-2-napthoyl-CoA thioesterase | 1,4-dihydroxy-2-napthoyl-CoA + H2O → CoA + 1,4-Dihydroxy-2-naphthoate + H+ | cytosol | - | ybgC [ECIAI39_0711] | -
NPHS: Naphthoate synthase | O-Succinylbenzoyl-CoA → CoA + 1,4-Dihydroxy-2-naphthoate | cytosol | 4.1.3.36 | menB [ECIAI39_2410] | -
4HTHRS: 4-Hydroxy-L-threonine synthase | H2O + O-Phospho-4-hydroxy-L-threonine → 4-Hydroxy-L-threonine + Phosphate | cytosol | 4.2.3.1 | thrC [ECIAI39_0003] | -
4HTHRK: 4-Hydroxy-L-threonine kinase | 4-Hydroxy-L-threonine + ATP → ADP + H+ + O-Phospho-4-hydroxy-L-threonine | cytosol | 2.7.1 | thrB [ECIAI39_0002] | -
AMPMS2: 4-amino-2-methyl-5-phosphomethylpyrimidine synthetase | 5-amino-1-(5-phospho-D-ribosyl)imidazole + H2O + NAD+ → 4-Amino-2-methyl-5-phosphomethylpyrimidine + 2 Formate + 3 H+ + NADH | cytosol | - | thiC [ECIAI39_4384] | -
PMPK: Phosphomethylpyrimidine kinase | 4-Amino-2-methyl-5-phosphomethylpyrimidine + ATP → 2-Methyl-4-amino-5-hydroxymethylpyrimidine diphosphate + ADP | cytosol | 2.7.4.7 | thiD [ECIAI39_0914] | -
2MAHMP: 2-Methyl-4-amino-5-hydroxymethylpyrimidine diphosphatase | 2-Methyl-4-amino-5-hydroxymethylpyrimidine diphosphate + H2O → 4-Amino-2-methyl-5-phosphomethylpyrimidine + H+ + Phosphate | cytosol | - | cof [ECIAI39_0227] or ymfB [ECIAI39_2003] | -
ASP1DC: Aspartate 1-decarboxylase | L-Aspartate + H+ → Beta-Alanine + CO2 | cytosol | 4.1.1.15, 4.1.1.11 | panD [ECIAI39_0131] | -
PANTS: Pantothenate synthase | Beta-Alanine + ATP + (R)-Pantoate → AMP + H+ + (R)-Pantothenate + Diphosphate | cytosol | 6.3.2.1 | panC [ECIAI39_0134] | -
PNTK: Pantothenate kinase | ATP + (R)-Pantothenate → D-4'-Phosphopantothenate + ADP + H+ | cytosol | 2.7.1.33 | coaA [ECIAI39_4363] | -
PPNCL2: Phosphopantothenate-cysteine ligase | D-4'-Phosphopantothenate + CTP + L-Cysteine → N-((R)-4-Phosphopantothenoyl)-L-cysteine + CMP + H+ + Diphosphate | cytosol | 6.3.2.5 | dfp [ECIAI39_4157] | -
PPCDC: Phosphopantothenoylcysteine decarboxylase | N-((R)-4-Phosphopantothenoyl)-L-cysteine + H+ → CO2 + Pantetheine 4'-phosphate | cytosol | 4.1.1.36 | dfp [ECIAI39_4157] | -
PTPATi: Pantetheine-phosphate adenylyltransferase | ATP + H+ + Pantetheine 4'-phosphate → Dephospho-CoA + Diphosphate | cytosol | 2.7.7.3 | coaD [ECIAI39_4152] | -
DPCOAK: Dephospho-CoA kinase | ATP + Dephospho-CoA → ADP + CoA + H+ | cytosol | 2.7.1.24 | coaE [ECIAI39_0104] | -
TPRDCOAS: Triphosphoribosyl-dephospho-CoA synthase | ATP + Dephospho-CoA → 2'-(5''-triphosphoribosyl)-3'-dephospho-CoA + Adenine | cytosol | 2.4.2.52 | citG [ECIAI39_0589] | -
ASPO3: L-aspartate oxidase | L-Aspartate + Ubiquinone-8 → H+ + Iminoaspartate + Ubiquinol-8 | cytosol | - | nadB [ECIAI39_2779] | -
QULNS: Quinolinate synthase | Dihydroxyacetone phosphate + Iminoaspartate → 2 H2O + Phosphate + Quinolinate | cytosol | 2.5.1.72 | nadA [ECIAI39_0718] | -
NNDPR: Nicotinate-nucleotide diphosphorylase (carboxylating) | 2 H+ + 5-Phospho-alpha-D-ribose 1-diphosphate + Quinolinate → CO2 + Nicotinate D-ribonucleotide + Diphosphate | cytosol | 2.4.2.19 | nadC [ECIAI39_0109] | -
NNDMBRT: Nicotinate-nucleotide dimethylbenzimidazole phosphoribosyltransferase | 5,6-Dimethylbenzimidazole + Nicotinate D-ribonucleotide → N1-(5-Phospho-alpha-D-ribosyl)-5,6-dimethylbenzimidazole + H+ + Nicotinate | cytosol | 2.4.2.21 | cobT [ECIAI39_1056] | -
RZ5PP: Alpha-ribazole 5-phosphate phosphatase | N1-(5-Phospho-alpha-D-ribosyl)-5,6-dimethylbenzimidazole + H2O → Phosphate + N1-(alpha-D-ribosyl)-5,6-dimethylbenzimidazole | cytosol | 3.1.3.73 | phpB [ECIAI39_0613] | -
ADOCBLS: Adenosylcobalamin 5'-phosphate synthase | Adenosine-GDP-cobinamide + N1-(alpha-D-ribosyl)-5,6-dimethylbenzimidazole → Adenosylcobalamin + GMP + H+ | cytosol | 2.7.8.26 | cobS [ECIAI39_1055] | -
CBLAT: Cob(I)alamin adenosyltransferase | ATP + Cob(I)alamin + H+ ⇌ Adenosylcobalamin + Inorganic triphosphate | cytosol | 2.5.1.17 | btuR [ECIAI39_1608] | -
CBIAT: Cobinamide adenyltransferase | ATP + Cobinamide + H+ ⇌ Adenosyl cobinamide + Inorganic triphosphate | cytosol | 2.5.1.17 | btuR [ECIAI39_1608] | -
ADOCBIK: Adenosyl cobinamide kinase | Adenosyl cobinamide + ATP → Adenosyl cobinamide phosphate + ADP + H+ | cytosol | 2.7.1.156 | cobU [ECIAI39_1054] | -
ACBIPGT: Adenosyl cobinamide phosphate guanyltransferase | Adenosyl cobinamide phosphate + GTP + H+ → Adenosine-GDP-cobinamide + Diphosphate | cytosol | 2.7.7.62 | cobU [ECIAI39_1054] | -
ADOCBLPS: Adenosylcobalamin phosphate synthase | N1-(5-Phospho-alpha-D-ribosyl)-5,6-dimethylbenzimidazole + Adenosine-GDP-cobinamide → Adenosylcobalamin-phosphate + GMP + H+ | cytosol | - | cobS [ECIAI39_1055] | -
ADOCBLPP: Adenosylcobalamin phosphate phosphatase | Adenosylcobalamin-phosphate [cytosol] + H2O [periplasm] → Adenosylcobalamin [cytosol] + Phosphate [periplasm] | several | - | phpB [ECIAI39_0613] | -
NAMNPP: Nicotinic acid mononucleotide pyrophosphorylase | ATP + H2O + Nicotinate + 5-Phospho-alpha-D-ribose 1-diphosphate → ADP + Nicotinate D-ribonucleotide + Phosphate + Diphosphate | cytosol | 6.3.4.21 | pncB [ECIAI39_2216] | -
ASPO4: L-aspartate oxidase | L-Aspartate + Menaquinone 8 → H+ + Iminoaspartate + Menaquinol 8 | cytosol | - | nadB [ECIAI39_2779] | -
ASPO5: L-aspartate oxidase | L-Aspartate + Fumarate → H+ + Iminoaspartate + Succinate | cytosol | 1.5.99 | nadB [ECIAI39_2779] | -
ASPO6: L-aspartate oxidase | L-Aspartate + O2 → Hydrogen peroxide + H+ + Iminoaspartate | cytosol | 1.4.3.16 | nadB [ECIAI39_2779] | -
CHRPL: Chorismate pyruvate lyase | Chorismate → 4-Hydroxybenzoate + Pyruvate | cytosol | 4.1.3.40 | ubiC [ECIAI39_4460] | -
CPMPS: Cyclic pyranopterin monophosphate synthase | GTP + H2O → Cyclic pyranopterin monophosphate + Diphosphate | cytosol | 4.1.99.18 | moaA [ECIAI39_0757] and moaC [ECIAI39_0759] | -
DB4PS: 3,4-Dihydroxy-2-butanone-4-phosphate synthase | D-Ribulose 5-phosphate → 3,4-dihydroxy-2-butanone 4-phosphate + Formate + H+ | cytosol | 4.1.99.12 | ribB [ECIAI39_3538] | -
RBFSa: Riboflavin synthase | 4-(1-D-Ribitylamino)-5-aminouracil + 3,4-dihydroxy-2-butanone 4-phosphate → 6,7-Dimethyl-8-(1-D-ribityl)lumazine + 2 H2O + Phosphate | cytosol | 2.5.1.9, 2.5.1.78 | ribC [ECIAI39_1394] | -
RBFSb: Riboflavin synthase | 2 6,7-Dimethyl-8-(1-D-ribityl)lumazine → 4-(1-D-Ribitylamino)-5-aminouracil + Riboflavin | cytosol | 2.5.1.9 | ribE [ECIAI39_0261] | -
FLVR: Flavin reductase | H+ + NADPH + Riboflavin → NADP+ + Reduced riboflavin | cytosol | 1.5.1.41, 1.5.1.30 | fre [ECIAI39_3153] or (cysI [ECIAI39_2945] and cysJ [ECIAI39_2946]) | -
FLVRx: Flavin reductase (NAD) | H+ + NADH + Riboflavin → NAD+ + Reduced riboflavin | cytosol | 1.5.1.41, 1.5.1.36 | fre [ECIAI39_3153] | -
RBFK: Riboflavin kinase | ATP + Riboflavin → ADP + FMN + H+ | cytosol | 2.7.1.26 | ribF [ECIAI39_0026] | -
FMNAT: FMN adenylyltransferase | ATP + FMN + H+ → FAD + Diphosphate | cytosol | 2.7.7.2 | ribF [ECIAI39_0026] | -
FMNRx: FMN reductase | FMN + H+ + NADH → Reduced FMN + NAD+ | cytosol | 1.5.1.41, 1.5.1.42, 1.5.1.36, 1.5.1.39, 1.5.1.- | ssuE [ECIAI39_2210] or fre [ECIAI39_3153] | -
FMNRx2: FMN reductase | FMN + H+ + NADPH → Reduced FMN + NADP+ | cytosol | 1.5.1.38, 1.5.1.39, 1.5.1.- | fre [ECIAI39_3153] or ssuE [ECIAI39_2210] or (cysI [ECIAI39_2945] and cysJ [ECIAI39_2946]) | -
DXYLK: 1-Deoxy-D-xylulose kinase | ATP + 1-deoxy-D-xylulose → ADP + 1-deoxy-D-xylulose 5-phosphate + H+ | cytosol | 2.7.1 | xylB [ECIAI39_4076] | -
DHBSH: 2,3-dihydroxybenzoylserine hydrolase | 2,3-dihydroxybenzoylserine + H2O → 2,3-Dihydroxybenzoate + L-Serine | cytosol | - | - | -
DHBD: 2,3-dihydro-2,3-dihydroxybenzoate dehydrogenase | 2,3-Dihydro-2,3-dihydroxybenzoate + NAD+ ⇌ 2,3-Dihydroxybenzoate + H+ + NADH | cytosol | 1.3.1.28 | entA [ECIAI39_0573] | -
DHBS: 2,3-dihydroxybenzoate adenylate synthase | 2,3-Dihydroxybenzoate + ATP + H+ → (2,3-Dihydroxybenzoyl)adenylate + Diphosphate | cytosol | 2.7.7.58 | entE [ECIAI39_0571] | -
ENTCS: Enterochelin synthase | 3 (2,3-Dihydroxybenzoyl)adenylate + 3 L-seryl-AMP → 6 AMP + Enterochelin + 9 H+ | cytosol | - | entD [ECIAI39_0557] | -
SERASr: (L-seryl)adenylate synthase | ATP + H+ + L-Serine ⇌ Diphosphate + L-seryl-AMP | cytosol | - | entF [ECIAI39_0563] | -
E4PD: Erythrose 4-phosphate dehydrogenase | D-Erythrose 4-phosphate + H2O + NAD+ ⇌ 4-Phospho-D-erythronate + 2 H+ + NADH | cytosol | 1.2.1.72 | epd [ECIAI39_3341] or gapA [ECIAI39_1274] | -
PERD: Erythronate 4-phosphate (4per) dehydrogenase | 4-Phospho-D-erythronate + NAD+ ⇌ H+ + NADH + 2-Oxo-3-hydroxy-4-phosphobutanoate | cytosol | 1.1.1.290 | pdxB [ECIAI39_2469] | -
FADRx: FAD reductase | FAD + H+ + NADH → FADH2 + NAD+ | cytosol | 1.5.1.37, 1.5.1.36, 1.5.1.45 | fre [ECIAI39_3153] | -
FADRx2: FAD reductase | FAD + H+ + NADPH → FADH2 + NADP+ | cytosol | 1.5.1.45, 1.5.1.30 | cysI [ECIAI39_2945] and cysJ [ECIAI39_2946] | -
GDPDPK: GDP diphosphokinase | ATP + GDP → AMP + H+ + Guanosine 3',5'-bis(diphosphate) | cytosol | 2.7.6.5 | relA [ECIAI39_3203] or spoT [ECIAI39_4172] | -
PPGPPDP: Guanosine-3',5'-bis(diphosphate) 3'-diphosphatase | H2O + Guanosine 3',5'-bis(diphosphate) → GDP + Diphosphate | cytosol | 3.1.7.2 | spoT [ECIAI39_4172] | -
GTHRDHpp: Glutathione hydralase (periplasmic) | Reduced glutathione + H2O → Cys Gly + L-Glutamate | periplasm | 3.4.19.13 | ggt [ECIAI39_3927] | -
GTPCI: GTP cyclohydrolase I | GTP + H2O → 2-Amino-4-hydroxy-6-(erythro-1,2,3-trihydroxypropyl)dihydropteridine triphosphate + Formate + H+ | cytosol | 3.5.4.16 | folE [ECIAI39_2292] | -
CPH4S: 6-carboxy-5,6,7,8-tetrahydropterin synthase | 2-Amino-4-hydroxy-6-(erythro-1,2,3-trihydroxypropyl)dihydropteridine triphosphate + H2O → Acetaldehyde + 6-carboxy-5,6,7,8-tetrahydropterin + H+ + Inorganic triphosphate | cytosol | 4.1.2.50 | ygcM [ECIAI39_2947] | -
CDGS: 7-deaza-7-carboxyguanine synthase | 6-carboxy-5,6,7,8-tetrahydropterin + H+ → 7-deaza-7-carboxyguanine + Ammonium | cytosol | 4.3.99.3 | - | -
CCGS: 7-cyano-7-carbaguanine synthase | ATP + 7-deaza-7-carboxyguanine + Ammonium → ADP + H2O + H+ + Phosphate + 7-cyano-7-carbaguanine | cytosol | 6.3.4.20 | queC [ECIAI39_0229] | -
CDGR: 7-cyano-7-deazaguanine reductase | 3 H+ + 2 NADPH + 7-cyano-7-carbaguanine → 2 NADP+ + 7-aminomethyl-7-deazaguanine | cytosol | 1.7.1.13 | queF [ECIAI39_3216] | -
DHPTPE: Dihydroneopterin triphosphate 2'-epimerase | 2-Amino-4-hydroxy-6-(erythro-1,2,3-trihydroxypropyl)dihydropteridine triphosphate ⇌ Dihydromonapterin-triphosphate | cytosol | 5.1.99. | folX [ECIAI39_2450] | -
DNTPPA: Dihydroneopterin triphosphate pyrophosphatase | 2-Amino-4-hydroxy-6-(erythro-1,2,3-trihydroxypropyl)dihydropteridine triphosphate + H2O → Dihydroneopterin monophosphate + H+ + Diphosphate | cytosol | 3.6.1.67 | mutT [ECIAI39_0102] or nudB [ECIAI39_1184] | -
DNMPPA: Dihydroneopterin monophosphate dephosphorylase | Dihydroneopterin monophosphate + H2O → Dihydroneopterin + Phosphate | cytosol | 3.6.1.- | - | -
DHNPA2r: Dihydroneopterin aldolase reversible | Dihydroneopterin ⇌ 6-hydroxymethyl dihydropterin + Glycolaldehyde | cytosol | 4.1.2.25 | folB [ECIAI39_3554] | -
HPPK2: 6-hydroxymethyl-dihydropterin pyrophosphokinase | 6-hydroxymethyl dihydropterin + ATP → 6-hydroxymethyl-dihydropterin pyrophosphate + AMP + H+ | cytosol | 2.7.6.3 | folK [ECIAI39_0146] | -
DHNPTE: Dihydroneopterin epimerase | Dihydroneopterin ⇌ Dihydromonapterin | cytosol | - | folB [ECIAI39_3554] | -
DHMPTR: Dihydromonapterin reductase | Dihydromonapterin + H+ + NADPH → NADP+ + Tetrahydromonapterin | cytosol | - | folM [ECIAI39_1452] | -
GTPCII2: GTP cyclohydrolase II (25drapp) | GTP + 3 H2O → 2,5-Diamino-6-(ribosylamino)-4-(3H)-pyrimidinone 5'-phosphate + Formate + 2 H+ + Diphosphate | cytosol | 3.5.4.25 | ribA [ECIAI39_1618] | -
DHPPDA2: Diaminohydroxyphosphoribosylaminopryrimidine deaminase (25drapp) | 2,5-Diamino-6-(ribosylamino)-4-(3H)-pyrimidinone 5'-phosphate + H2O + H+ → 5-Amino-6-(5'-phosphoribosylamino)uracil + Ammonium | cytosol | 3.5.4.26 | ribD [ECIAI39_0262] | -
APRAUR: 5-amino-6-(5-phosphoribosylamino)uracil reductase | 5-Amino-6-(5'-phosphoribosylamino)uracil + H+ + NADPH → 5-Amino-6-(5'-phosphoribitylamino)uracil + NADP+ | cytosol | 1.1.1.193 | ribD [ECIAI39_0262] | -
PMDPHT: Pyrimidine phosphatase | 5-Amino-6-(5'-phosphoribitylamino)uracil + H2O → 4-(1-D-Ribitylamino)-5-aminouracil + Phosphate | cytosol | 3.1.3.104, 3.1.3.- | - | -
GTPDPK: GTP diphosphokinase | ATP + GTP → AMP + Guanosine 3'-diphosphate 5'-triphosphate + H+ | cytosol | 2.7.6.5 | relA [ECIAI39_3203] | -
GDPTPDP: Guanosine 3'-diphosphate 5'-triphosphate 3'-diphosphatase | Guanosine 3'-diphosphate 5'-triphosphate + H2O → GTP + Diphosphate | cytosol | 3.1.7.2 | spoT [ECIAI39_4172] | -
GTPDPDP: Guanosine-5'-triphosphate,3'-diphosphate diphosphatase | Guanosine 3'-diphosphate 5'-triphosphate + H2O → H+ + Phosphate + Guanosine 3',5'-bis(diphosphate) | cytosol | 3.6.1.40, 3.6.1.11 | gpp [ECIAI39_3008] | -
HETZK: Hydroxyethylthiazole kinase | 4-Methyl-5-(2-hydroxyethyl)-thiazole + ATP → 4-Methyl-5-(2-phosphoethyl)-thiazole + ADP + H+ | cytosol | 2.7.1.50 | thiM [ECIAI39_0913] | -
HMPK1: Hydroxymethylpyrimidine kinase (ATP) | 4-Amino-5-hydroxymethyl-2-methylpyrimidine + ATP → 4-Amino-2-methyl-5-phosphomethylpyrimidine + ADP + H+ | cytosol | 2.7.1.49 | thiD [ECIAI39_0914] or pdxK [ECIAI39_2564] | -
ICHORS_copy1: Isochorismate synthase | Chorismate ⇌ Isochorismate | cytosol | 5.4.4.2 | menF [ECIAI39_2413] | -
ICHORT: Isochorismatase | H2O + Isochorismate → 2,3-Dihydro-2,3-dihydroxybenzoate + Pyruvate | cytosol | 3.3.2.1 | entB [ECIAI39_0572] | -
ICHORS_copy2: Isochorismate synthase | Chorismate → Isochorismate | cytosol | 5.4.4.2 | entC [ECIAI39_0570] | -
LIPATPT: Lipoate-ATP adenylate transferase | ATP + Lipoate → Lipoyl-AMP + Diphosphate | cytosol | 6.3.1.20, 2.7.7.63 | lplA [ECIAI39_4918] | -
LIPAMPL: Lipoyl-adenylate protein ligase | Lipoyl-AMP → AMP + Lipoate (protein bound) | cytosol | - | lplA [ECIAI39_4918] | -
LIPOCT: Lipoyl(octanoyl) transferase | H+ + Octanoyl-ACP (n-C8:0ACP) → Acyl carrier protein + Octanoate (protein bound) | cytosol | - | lipB [ECIAI39_0605] | -
MALCOAMT: Malonyl-CoA methyltransferase | S-Adenosyl-L-methionine + Malonyl CoA → S-Adenosyl-L-homocysteine + Malonyl-CoA methyl ester | cytosol | - | bioC [ECIAI39_0753] | -
OGMEACPS: 3-Oxo-glutaryl-[ACP] methyl ester synthase | H+ + Malonyl-[acyl-carrier protein] + Malonyl-CoA methyl ester → CO2 + CoA + 3-Oxo-glutaryl-[acyl-carrier protein] methyl ester | cytosol | - | fabH [ECIAI39_2070] | -
OGMEACPR: 3-Oxo-glutaryl-[ACP] methyl ester reductase | H+ + NADPH + 3-Oxo-glutaryl-[acyl-carrier protein] methyl ester → 3-Hydroxyglutaryl-[acyl-carrier protein] methyl ester + NADP+ | cytosol | - | fabG [ECIAI39_2068] | -
OGMEACPD: 3-Oxo-glutaryl-[ACP] methyl ester dehydratase | 3-Hydroxyglutaryl-[acyl-carrier protein] methyl ester → Enoylglutaryl-[acyl-carrier protein] methyl ester + H2O | cytosol | 4.2.1.59 | fabZ [ECIAI39_0183] | -
EGMEACPR: Enoylglutaryl-[ACP] methyl ester reductase | Enoylglutaryl-[acyl-carrier protein] methyl ester + H+ + NADPH → Glutaryl-[acyl-carrier protein] methyl ester + NADP+ | cytosol | 1.3.1.10 | fabI [ECIAI39_1630] | -
OPMEACPS: 3-Oxo-pimeloyl-[ACP] methyl ester synthase | Glutaryl-[acyl-carrier protein] methyl ester + H+ + Malonyl-[acyl-carrier protein] → Acyl carrier protein + CO2 + 3-Oxo-pimeloyl-[acyl-carrier protein] methyl ester | cytosol | - | fabB [ECIAI39_2472] | -
OPMEACPR: 3-Oxo-pimeloyl-[ACP] methyl ester reductase | H+ + NADPH + 3-Oxo-pimeloyl-[acyl-carrier protein] methyl ester → 3-Hydroxypimeloyl-[acyl-carrier protein] methyl ester + NADP+ | cytosol | - | fabG [ECIAI39_2068] | -
OPMEACPD: 3-Oxo-pimeloyl-[ACP] methyl ester dehydratase | 3-Hydroxypimeloyl-[acyl-carrier protein] methyl ester → Enoylpimeloyl-[acyl-carrier protein] methyl ester + H2O | cytosol | 4.2.1.59 | fabZ [ECIAI39_0183] | -
EPMEACPR: Enoylpimeloyl-[ACP] methyl ester reductase | Enoylpimeloyl-[acyl-carrier protein] methyl ester + H+ + NADPH → NADP+ + Pimeloyl-[acyl-carrier protein] methyl ester | cytosol | 1.3.1.10 | fabI [ECIAI39_1630] | -
PMEACPE: Pimeloyl-[ACP] methyl ester esterase | H2O + Pimeloyl-[acyl-carrier protein] methyl ester → Methanol + Pimeloyl-[acyl-carrier protein] | cytosol | 3.1.1.85 | bioH [ECIAI39_3892] | -
MOHMT: 3-methyl-2-oxobutanoate hydroxymethyltransferase | 3-Methyl-2-oxobutanoate + H2O + 5,10-Methylenetetrahydrofolate → 2-Dehydropantoate + 5,6,7,8-Tetrahydrofolate | cytosol | 2.1.2.11 | panB [ECIAI39_0135] | -
DPR: 2-dehydropantoate 2-reductase | 2-Dehydropantoate + H+ + NADPH → NADP+ + (R)-Pantoate | cytosol | 1.1.1.169 | panE [ECIAI39_0251] or ilvC [ECIAI39_3012] | -
NADDP: NAD diphosphatase | H2O + NAD+ → AMP + 2 H+ + NMN | cytosol | 3.6.1.22, 3.6.1.9 | nudC [ECIAI39_4386] or ligA [ECIAI39_2556] | -
NMNAT: Nicotinamide-nucleotide adenylyltransferase | ATP + H+ + NMN → NAD+ + Diphosphate | cytosol | 2.7.7.18, 2.7.7.1 | nadR [ECIAI39_4922] or nadD [ECIAI39_0614] | -
NMNDA: Nicotinamide-nucleotide amidase | H2O + NMN → Ammonium + Nicotinate D-ribonucleotide | cytosol | 3.5.1.42 | - | -
NMNN: NMN nucleosidase | H2O + NMN → H+ + Nicotinamide + Alpha-D-Ribose 5-phosphate | cytosol | 3.2.2.14 | - | -
NNAM: Nicotinamidase | H2O + Nicotinamide → Nicotinate + Ammonium | cytosol | 3.5.1.19 | pncA [ECIAI39_1287] | -
NADK: NAD kinase | ATP + NAD+ → ADP + H+ + NADP+ | cytosol | 2.7.1.23 | yfjB [ECIAI39_2818] | -
NADN: NAD nucleosidase | H2O + NAD+ → ADPribose + H+ + Nicotinamide | cytosol | 3.5.1.-, 3.2.2.5, 3.2.2.6 | - | -
OCTNLL: Octanoate non-lipoylated apo domain ligase | ATP + H+ + Octanoate (n-C8:0) → AMP + Octanoate (protein bound) + Diphosphate | cytosol | - | lplA [ECIAI39_4918] | -
NADPPPS: NADP phosphatase | H2O + NADP+ → NAD+ + Phosphate | cytosol | 3.1.3.2, 3.1.3.-, 3.1.3.1 | - | -
NADS1: NAD synthase (nh3) | ATP + Deamino-NAD+ + Ammonium → AMP + H+ + NAD+ + Diphosphate | cytosol | 6.3.5.1, 6.3.1.5 | nadE [ECIAI39_1314] | -
TMK: Thiamine kinase | ATP + Thiamin → ADP + H+ + Thiamin monophosphate | cytosol | 2.7.1.89 | ycfN [ECIAI39_2054] | -
TYRL: Tyrosine lyase | S-Adenosyl-L-methionine + NADPH + L-Tyrosine → P-Cresol + 5'-Deoxyadenosine + Dehydroglycine + H+ + L-Methionine + NADP+ | cytosol | 4.1.99.19 | thiG [ECIAI39_4380] | -
BSORx: Biotin sulfoxide reductase | D-biotin d-sulfoxide + H+ + NADH → Biotin + H2O + NAD+ | cytosol | - | bisC [ECIAI39_4059] | -
NMNR: Nmn hydrolysis | H2O + NMN → Phosphate + N Ribosylnicotinamide | extracellular space | 3.1.3.5, 3.1.3.- | ygcM [ECIAI39_2947] | -
RNMK: Ribosylnicotinamide kinase | ATP + N Ribosylnicotinamide → ADP + H+ + NMN | cytosol | 2.7.1.22 | nadR [ECIAI39_4922] | -
BSORy: Biotin sulfoxide reductase | D-biotin d-sulfoxide + H+ + NADPH → Biotin + H2O + NADP+ | cytosol | 1.-.-.- | bisC [ECIAI39_4059] | -